A KEGG ortholog group

Functional classification
KEGG Orthology (KO) > Brite Hierarchies > Protein families: signaling and cellular processes > Transporters
Transporters > Other transporters > Electrochemical potential-driven transporters

This ortholog is arsenite transporter.
KEGG ortholog K03325
Symbol: ACR3, arsB

Genes in model organisms
Saccharomyces cerevisiae (budding yeast): ARR3
Bacillus subtilis subsp. subtilis 168: arsB
Mycobacterium tuberculosis H37Rv: arsC
Synechocystis sp. PCC 6803: slr0944

Cross-references
COG: COG0798
TC: 2.A.59

References
Sato T and Kobayashi Y. The ars operon in the skin element of Bacillus subtilis confers resistance to arsenate and arsenite. J Bacteriol 180:1655-61 (1998) PMID:9537360
Bobrowicz P et al. Isolation of three contiguous genes, ACR1, ACR2 and ACR3, involved in resistance to arsenic compounds in the yeast Saccharomyces cerevisiae. PMID:9234670
